superpathway of sulfur amino acid biosynthesis (Saccharomyces cerevisiae) (MetaCyc pathway)

10 reactions in ModelSEED biochemistry, ordered through shared intermediates.

1. 3 NADPH + 3 H+ + Sulfite => 3 H2O + 3 NADP + H2S
  hydrogen-sulfide:NADP+ oxidoreductase, rxn00623; EC 1.8.1.2, 1.8.2.2
2. H2S + O-Acetyl-L-homoserine => Acetate + Homocysteine
  O-acetyl-L-homoserine:hydrogen sulfide S-(3-amino-3-carboxypropyl)transferase, rxn00952; EC 2.5.1.49, 4.2.99.10
3. L-Serine + Homocysteine <=> H2O + L-Cystathionine
  L-serine hydro-lyase (adding homocysteine; L-cystathionine-forming), rxn15167; EC 4.2.1.22; dG'0 -6.2 +/- 0.7 kcal/mol (eQuilibrator)
4. H2O + L-Cystathionine <=> NH3 + Pyruvate + Homocysteine
  L-cystathionine L-homocysteine-lyase (deaminating; pyruvate-forming), rxn15166; EC 4.4.1.8; dG'0 -0.5 +/- 0.7 kcal/mol (eQuilibrator)
5. Acetyl-CoA + L-Homoserine => CoA + O-Acetyl-L-homoserine
  Acetyl-CoA:L-homoserine O-acetyltransferase, rxn01303; EC 2.3.1.31
6. L-Cysteine + O-Succinyl-L-homoserine => Succinate + H+ + L-Cystathionine
  O-Succinyl-L-homoserine succinate-lyase (adding cysteine), rxn15395; EC 2.5.1.48, 4.2.99.9
7. Adenosine 3-5-bisphosphate + H+ + Sulfite + Ox-Thioredoxin <=> 3-phosphoadenylylsulfate + Red-Thioredoxin
  PAPS reductase, thioredoxin-dependent, rxn17275; EC 1.8.4.8
8. ATP + APS <=> ADP + 3-phosphoadenylylsulfate + H+
  ATP:adenylylsulfate 3'-phosphotransferase, rxn00361; EC 2.7.1.25; dG'0 -0.3 +/- 2.1 kcal/mol (dGPredictor)
9. ADP + H+ => ATP + APS
  unnamed reaction, rxn46550; EC 2.7.1.25; dG'0 -462.9 +/- 1.9 kcal/mol (dGPredictor)
10. PPi + APS => ATP + Sulfate + H+
  ATP:sulfate adenylyltransferase, rxn00379; EC 2.7.7.4; dG'0 -11.3 +/- 0.5 kcal/mol (openTECR)

Classes: Proteinogenic Amino Acid Biosynthesis; Amino Acid Biosynthesis

Contains: assimilatory sulfate reduction I; homocysteine and cysteine interconversion; L-homocysteine biosynthesis; sulfate activation for sulfonation; superpathway of L-cysteine biosynthesis (fungi)